fipronil
organism not stated, Comparative Toxicogenomics Database, MeSH C082360

Interactions in context:
- fipronil binds to and results in decreased activity of RDL protein (PMID 12770577)
